MNXR133658: carbonyl reductase (NADPH)

Reaction: Unknown + NADP(+) = pentane-2,3-dione + NADPH
Not balanced or not checked.
Compounds:
- Unknown (MNXM1104963; sabiorkM:7)
- NADP(+) (MNXM5; chebi:58349), C21H25N7O17P3, charge -3, SMILES NC(=O)C1=CC=C[N+]([C@@H]2O[C@H](COP(=O)([O-])OP(=O)([O-])OC[C@H]3O[C@@H](N4C=NC5=C4N=CN=C5N)[C@H](OP(=O)([O-])[O-])[C@@H]3O)[C@@H](O)[C@H]2O)=C1
- pentane-2,3-dione (MNXM73203; chebi:52774), C5H8O2, charge 0, SMILES CCC(=O)C(C)=O
- NADPH (MNXM738702; chebi:57783), C21H26N7O17P3, charge -4, SMILES NC(=O)C1=CN([C@@H]2O[C@H](COP(=O)([O-])OP(=O)([O-])OC[C@H]3O[C@@H](N4C=NC5=C4N=CN=C5N)[C@H](OP(=O)([O-])[O-])[C@@H]3O)[C@@H](O)[C@H]2O)C=CC1
EC numbers: 1.1.1.184 (carbonyl reductase (NADPH))

The same reaction in each source database:
- SABIO-RK 8054: H+ + NADPH + 2,3-Pentanedione = Unknown + NADP+
